Four categories of regulatory mechanisms for nucleic acid-sensing Toll-like receptors
Regulation of the nucleic acid-sensing Toll-like receptors. Nicholas A. Lind, et al. Nat Rev Immunol. 2022;22(4):224-235. PMC8283745, F2

At homeostasis (centre panel), multiple regulatory mechanisms — compartmentalization, ligand availability, receptor expression and signal transduction — function collectively to limit the responses of nucleic acid-sensing Toll-like receptors (NA-sensing TLRs) to self-nucleic acids, while preserving responses to microbial nucleic acids. All NA-sensing TLRs require the transmembrane protein UNC93B1 to exit the endoplasmic reticulum (ER), where they are translated, and traffic via the classical secretory pathway to endosomes. To reach an endosome, TLR9 must first traffic to the plasma membrane, where it is internalized by adaptor protein complex 2 (AP-2)-mediated endocytosis. UNC93B1 also mediates regulatory functions after exit from the ER. For example, TLR3 and TLR9 are released from UNC93B1 in the endosome, whereas TLR7 remains associated. This subjects TLR7 to additional regulation through binding of syntenin-1 to UNC93B1, which leads to sorting of the UNC93B1–TLR7 complex to multivesicular bodies and termination of signalling. The fate of UNC93B1–TLR13 complexes in endosomes is currently not known. The distinct stoichiometry of dimeric UNC93B1–TLR7 complexes, compared with monomeric UNC93B1–TLR3 complexes, is also depicted. Breakdown of these regulatory mechanisms has been linked to the induction of autoimmunity and/or autoinflammation. For each category of regulatory mechanism, representative examples of how that regulation can break down are indicated. Detailed discussions of additional examples are provided in the main text. a | Compartmentalization. Mislocalization or defective compartmentalization of mutant TLR9 enables recognition of extracellular self-DNA. b | Ligand availability. Association of self-DNA and self-RNA with the antimicrobial peptide LL37 promotes their uptake into endosomes and reduces degradation by nucleases. Loss of the membrane-anchored 5′ exonucleases phospholipase D3 (PLD3) and PLD4 or of the nucleoside exporter SLC29A3 increases the availability of self-nucleic acids within endosomes and triggers activation of TLR9 or TLR7, respectively. c | Receptor expression. Overexpression of TLR7 increases the number of receptors in endosomes, which enables responses to otherwise non-stimulatory levels of self-RNA. d | Signal transduction. Loss of syntenin-1 binding to mutant UNC93B1 disrupts the sorting of UNC93B1–TLR7 complexes into multivesicular bodies, which is required to restrict TLR7 responses to self-RNA. Positive regulators of NA-sensing TLRs, such as TASL and TREML4, can enhance downstream signalling. ssDNA, single-stranded DNA; ssRNA, single-stranded RNA.

Candidate Homo sapiens genes, from OCR of the figure and alias matching: TLR9, ECEL1, SLC29A3, PLD3, PLD4, DNASE2, TREML4, TASL, UNC93B1
Candidate Mus musculus genes, from OCR of the figure and alias matching: Tlr9, Tlr7, Ecel1, Slc29a3, Tlr3, Pld3, Pld4, Tlr13, Treml4, Tasl, Unc93b1
